SynGO synapse annotation of Rgs9
GO-CAM causal activity model. Organism: Mus musculus.
Rationale: Results section: "RGS9-2 colocalizes with R7BP at postsynaptic sites of striatal neurons" -Literal: "Although the postembedding procedure is less sensitive and does not provide perfect ultrastructural preservation, it is the only suitable method for unequivocal localization of proteins at synaptic sites (for detailed discussion, see Lujan, 2004). Data presented in Figure 2 establishes that strong immunoreactivity for both R7BP and RGS9-2 is observed at postsynaptic densities of excitatory synapses in which they are found to colocalize." Fig.3: "RGS9-2 and R7BP share the same subcellular localization in striatum" - " A-C, Immunoparticles for RGS9-2 were detected associated or close (arrows) to the extrasynaptic plasma membrane of dendritic shafts (Den) and dendritic spines (s) establishing excitatory asynapses with axon terminals (b). Some immunoparticles for RGS9-2 were also detected intracellularly (crossed arrows) associated with intracellular membranes of dendritic shafts and spines. To a lesser extent, RGS9-2 immunoparticles were detected at presynaptic sites associated with the plasma membrane of axon terminals (b) (arrowheads).". Experimental description: Materials and methods section: "Immunogold electron microscopy" -Literal: " Electron microscopic examination of immunoreactivity for RGS9-2 and R7BP in the striatum of WT and RGS9-2 KO and R7BP KO mice was performed as described previously...."
Gene products: Rgs9

Annotated activities:
1. activity of Rgs9 [PMID 18094251]
   occurs in: postsynaptic density membrane (part of glutamatergic synapse (part of striatum)) [PMID 18094251]